Dexylosylbenanomicin A
KEGG compound C06787

Properties
  Formula: C34H33NO15
  Exact mass: 695.185
  Mol weight: 695.6235

Classification
  Lipids > PK  Polyketides > PK13 Aromatic polyketides > PK1312 Other aromatic polyketides

Cross-references
  CAS: 133806-62-9
  PubChem: 9007
  ChEBI: 4472
  NIKKAJI: J436.944K
